Organism: Sodalis glossinidius (strain morsitans)

Sub-pathway: CMP-3-deoxy-D-manno-octulosonate from 3-deoxy-D-manno-octulosonate and CTP
Step 1 of 1: 3-deoxy-manno-octulosonate cytidylyltransferase, gene kdsB (SG0998), UniProt Q2NUA2, EC 2.7.7.38
  3-deoxy-alpha-D-manno-oct-2-ulosonate + CTP = CMP-3-deoxy-beta-D-manno-octulosonate + diphosphate [RHEA:23448]
  Location: Cytoplasm
  Function: Activates KDO (a required 8-carbon sugar) for incorporation into bacterial lipopolysaccharide in Gram-negative bacteria.
  Evidence for the pathway: by sequence model

Pathway: CMP-3-deoxy-D-manno-octulosonate biosynthesis (nucleotide-sugar biosynthesis) in Sodalis glossinidius (strain morsitans).
